Organism: Homo sapiens
Source: UniProt family, subfamily

Members (4):
1. DPP10, DPP4, DPP8, DPP9

Category: DPPIV